Lhx5 (MGI:MGI:107792)
Organism: Mus musculus
Type: Gene Ontology causal activity model

Annotated activities:
- Lhx5 acts causally upstream of or within forebrain neuron differentiation (occurs in hippocampus; results in acquisition of features of CNS neuron (sensu Vertebrata)) [PMID 10325223]
- Lhx5 acts causally upstream of or within hippocampus development (results in development of hippocampus) [PMID 10325223]
- Lhx5 acts causally upstream of or within cerebellar Purkinje cell differentiation (occurs in cerebellum) [PMID 17664423]
- Lhx5 acts causally upstream of or within regulation of cell population proliferation (occurs in hippocampus) [PMID 10325223]
- Lhx5 acts causally upstream of or within cerebellum development (results in development of cerebellum) [PMID 17664423]
- Lhx5 acts causally upstream of or within cell proliferation in forebrain (occurs in hippocampus; acts on population of neuroblast (sensu Vertebrata)) [PMID 10325223]
- Lhx5 acts causally upstream of or within cell-cell signaling (occurs in cerebellum) [PMID 17664423]
- Lhx5 acts causally upstream of or within cerebellar Purkinje cell-granule cell precursor cell signaling (part of regulation of cerebellar granule cell precursor proliferation; occurs in cerebellum) [PMID 17664423]